Left side:
- a globoside Gb4Cer (d18:1(4E)) [N-acetyl-β-D-galactosaminyl-(1→3)-α-D-galactosyl-(1→4)-β-D-galactosyl-(1→4)-β-D-glucosylceramide]: CHEBI:18259; formula C45H79N2O23R, charge 0; SMILES *C(=O)N[C@@H](CO[C@@H]1O[C@H](CO)[C@@H](O[C@@H]2O[C@H](CO)[C@H](O[C@H]3O[C@H](CO)[C@H](O)[C@H](O[C@@H]4O[C@H](CO)[C@H](O)[C@H](O)[C@H]4NC(C)=O)[C@H]3O)[C@H](O)[C@H]2O)[C@H](O)[C@H]1O)[C@H](O)/C=C/CCCCCCCCCCCCC
- UDP-alpha-D-galactose [UDP-α-D-galactose(2−)]: CHEBI:66914; formula C15H22N2O17P2, charge -2; SMILES O=c1ccn([C@@H]2O[C@H](COP(=O)([O-])OP(=O)([O-])O[C@H]3O[C@H](CO)[C@H](O)[C@H](O)[C@H]3O)[C@@H](O)[C@H]2O)c(=O)[nH]1
Right side:
- a globoside GalGb4Cer (d18:1(4E)) [β-D-Galp-(1→3)-β-D-GalpNAc-(1→3)-α-D-Galp-(1→4)-β-D-Galp-(1→4)-β-D-Glcp-(1↔1')-Cer]: CHEBI:62571; formula C51H89N2O28R, charge 0; SMILES [1*]C(=O)N[C@@H](CO[C@@H]1O[C@H](CO)[C@@H](O[C@@H]2O[C@H](CO)[C@H](O[C@H]3O[C@H](CO)[C@H](O)[C@H](O[C@@H]4O[C@H](CO)[C@H](O)[C@H](O[C@@H]5O[C@H](CO)[C@H](O)[C@H](O)[C@H]5O)[C@H]4NC(C)=O)[C@H]3O)[C@H](O)[C@H]2O)[C@H](O)[C@H]1O)[C@H](O)/C=C/CCCCCCCCCCCCC
- UDP [UDP(3−)]: CHEBI:58223; formula C9H11N2O12P2, charge -3; SMILES O=c1ccn([C@@H]2O[C@H](COP(=O)([O-])OP(=O)([O-])[O-])[C@@H](O)[C@H]2O)c(=O)[nH]1
- H(+) [hydron]: CHEBI:15378; formula H, charge 1; SMILES [H+]
Reaction SMILES (left to right): *C(=O)N[C@@H](CO[C@@H]1O[C@H](CO)[C@@H](O[C@@H]2O[C@H](CO)[C@H](O[C@H]3O[C@H](CO)[C@H](O)[C@H](O[C@@H]4O[C@H](CO)[C@H](O)[C@H](O)[C@H]4NC(C)=O)[C@H]3O)[C@H](O)[C@H]2O)[C@H](O)[C@H]1O)[C@H](O)/C=C/CCCCCCCCCCCCC.O=C1C=CN([C@@H]2O[C@H](COP(=O)([O-])OP(=O)([O-])O[C@H]3O[C@H](CO)[C@H](O)[C@H](O)[C@H]3O)[C@@H](O)[C@H]2O)C(=O)N1>>[1*]C(=O)N[C@@H](CO[C@@H]1O[C@H](CO)[C@@H](O[C@@H]2O[C@H](CO)[C@H](O[C@H]3O[C@H](CO)[C@H](O)[C@H](O[C@@H]4O[C@H](CO)[C@H](O)[C@H](O[C@@H]5O[C@H](CO)[C@H](O)[C@H](O)[C@H]5O)[C@H]4NC(C)=O)[C@H]3O)[C@H](O)[C@H]2O)[C@H](O)[C@H]1O)[C@H](O)/C=C/CCCCCCCCCCCCC.O=C1C=CN([C@@H]2O[C@H](COP(=O)([O-])OP(=O)([O-])[O-])[C@@H](O)[C@H]2O)C(=O)N1.[H+]
Status: approved, chemically balanced.

Enzymes curated in Swiss-Prot (5 proteins, 5 organisms):
- Homo sapiens (Human): B3GALT5, Beta-1,3-galactosyltransferase 5 (Q9Y2C3; physiological direction left-to-right; experimental; PMID:10406968, PMID:10837462)
- Gorilla gorilla gorilla (Western lowland gorilla): B3GALT5, Beta-1,3-galactosyltransferase 5 (Q9N293; physiological direction left-to-right; by similarity)
- Mus musculus (Mouse): B3galt5, Beta-1,3-galactosyltransferase 5 (Q9JI67; physiological direction left-to-right; by similarity)
- Pan paniscus (Pygmy chimpanzee) (Bonobo): B3GALT5, Beta-1,3-galactosyltransferase 5 (Q9N294; physiological direction left-to-right; by similarity)
- Pan troglodytes (Chimpanzee): B3GALT5, Beta-1,3-galactosyltransferase 5 (Q9N295; physiological direction left-to-right; by similarity)

Literature: PMID:10837462

These participants make up RHEA:41996: a globoside Gb4Cer (d18:1(4E)) + UDP-alpha-D-galactose = a globoside GalGb4Cer (d18:1(4E)) + UDP + H(+)
